8-oxodeoxyguanosine triphosphate
organism not stated, Comparative Toxicogenomics Database, MeSH C078206

8-oxodeoxyguanosine triphosphate results in increased hydrolysis of protein:
- NUDT1 (PMID 11314867)
